Proposed metabolic pathway for butanol–ethanol (BE) production within Thermoanaerobacterium sp
Consolidated bioprocessing of butanol production from xylan by a thermophilic and butanologenic Thermoanaerobacterium sp. M5. Yujia Jiang, et al. Biotechnol Biofuels. 2018;11:89. PMC5879998, Fig. 5

The proposed metabolic pathway for butanol–ethanol (BE) production within Thermoanaerobacterium sp. M5. ak acetate kinase, pta phosphotrans acetylase, adhE acetaldehyde dehydrogenase, adh alcohol dehydrogenase, thl thiolase, ctfAB CoA-transferase, hbd 3-hydroxybutyryl-CoA dehydrogenase, crt crotonase, bcd butyryl-CoA dehydrogenase, bdh butanol dehydrogenase, ptb phosphotransbutyrylase, buk butyrate kinase
